Kinase or kinase group: PDGFR group
Species: Homo sapiens
Database: Phospho.ELM

Substrates and sites (3):
- ENSP00000352232: Y439 ESNDRLSQGAYGGLSDRPSAS; PMID 12551917
- PDGFRB (platelet derived growth factor receptor beta): Y751 MDMSKDESVDYVPMLDMKGDV; Y857 LARDIMRDSNYISKGSTFLPL; PMID 8195171, 10821867, 2550144
- RASA1 (RAS p21 protein activator 1): Y460 LNDTVDGKEIYNTIRRKTKDA; PMID 1850098
